Organism: Neurospora crassa (strain ATCC 24698 / 74-OR23-1A / CBS 708.71 / DSM 1257 / FGSC 987)

Sub-pathway: putrescine from L-ornithine
Step 1 of 1: Ornithine decarboxylase, gene spe-1, UniProt P27121, EC 4.1.1.17
  L-ornithine + H(+) = putrescine + CO2 [RHEA:22964]
  Cofactors: pyridoxal 5'-phosphate
  Regulation: Inhibited by antizyme (AZ) OAZ1 in response to polyamine levels. AZ inhibits the assembly of the functional homodimer by binding to ODC monomers and targeting them for ubiquitin-independent proteolytic destruction by the 26S proteasome.
  Location: Cytoplasm

Pathway: putrescine biosynthesis via L-ornithine pathway (amine and polyamine biosynthesis) in Neurospora crassa (strain ATCC 24698 / 74-OR23-1A / CBS 708.71 / DSM 1257 / FGSC 987).
